Organism: Yersinia pestis (strain Pestoides F)

Member: tRNA-cytidine(32) 2-sulfurtransferase, gene ttcA (YPDSF_0811), UniProt A4TIV5, EC 2.8.1.-
  cytidine(32) in tRNA + S-sulfanyl-L-cysteinyl-[cysteine desulfurase] + AH2 + ATP => 2-thiocytidine(32) in tRNA + L-cysteinyl-[cysteine desulfurase] + A + AMP + diphosphate + H(+) [RHEA:57048]
  Cofactors: Mg(2+), [4Fe-4S] cluster
  Location: Cytoplasm
  Evidence for the pathway: by sequence model

Pathway: tRNA modification in Yersinia pestis (strain Pestoides F).
